KEGG pathway: Glycosaminoglycan degradation

21 reactions in ModelSEED biochemistry, ordered through shared intermediates.

1. rxn39864 | keratan sulfate 1,4-beta-D-galactanohydrolase | H2O <=> (Gal)3(GlcNAc)2(S)3
2. rxn39865 | N-acetyl-D-galactosamine 6-sulfate 6-sulfohydrolase | H2O + (Gal)3(GlcNAc)2(S)3 <=> Sulfate + (Gal)3(GlcNAc)2(S)2
3. rxn31532 | R_R07807_c | H2O + (Gal)3(GlcNAc)2(S)2 <=> Galactose + (Gal)2(GlcNAc)2(S)2
4. rxn31534 | R_R07810_c | H2O + (Gal)2(GlcNAc)2(S)2 <=> N-Acetyl-D-chondrosamine + (Gal)2(GlcNAc)1(S)1
5. rxn39867 | unnamed reaction | H2O <=> (GlcA)2(GlcN)1(GlcNAc)1(LIdoA)1(S)4
6. rxn39868 | L-iduronate-2-sulfate 2-sulfohydrolase | H2O + (GlcA)2(GlcN)1(GlcNAc)1(LIdoA)1(S)4 <=> Sulfate + (GlcA)2(GlcN)1(GlcNAc)1(LIdoA)1(S)3
7. rxn39869 | unnamed reaction | H2O + (GlcA)2(GlcN)1(GlcNAc)1(LIdoA)1(S)3 <=> L-Iduronic acid + (GlcA)2(GlcN)1(GlcNAc)1(S)3
8. rxn39870 | unnamed reaction | H2O + (GlcA)2(GlcN)1(GlcNAc)1(S)3 <=> Sulfate + (GlcA)2(GlcN)1(GlcNAc)1(S)2
9. rxn31535 | R_acetyl_CoA_heparan_alpha_D_glucosaminide_N_acetyltransferase | Acetyl-CoA + (GlcA)2(GlcN)1(GlcNAc)1(S)2 <=> CoA + (GlcA)2(GlcNAc)2(S)2 | EC 2.3.1.78
10. rxn31536 | R_R07816_c | H2O + (GlcA)2(GlcNAc)2(S)2 <=> N-Acetyl-D-glucosamine + (GlcA)2(GlcNAc)1(S)2
11. rxn39871 | unnamed reaction | H2O + (GlcA)2(GlcNAc)1(S)2 <=> Sulfate + (GlcA)2(GlcNAc)1(S)1
12. rxn39872 | unnamed reaction | H2O + (GlcA)2(GlcNAc)1(S)1 <=> Glucuronate + (GlcA)1(GlcNAc)1(S)1
13. rxn39873 | N-acetyl-D-glucosamine-6-sulfate 6-sulfohydrolase | H2O + (GlcA)1(GlcNAc)1(S)1 <=> Sulfate + (GlcA)1(GlcNAc)1
14. rxn39874 | unnamed reaction | H2O <=> (GalNAc)2(GlcA)1(LIdoA)1(S)3
15. rxn39875 | L-iduronate-2-sulfate 2-sulfohydrolase | H2O + (GalNAc)2(GlcA)1(LIdoA)1(S)3 <=> Sulfate + (GalNAc)2(GlcA)1(LIdoA)1(S)2
16. rxn39876 | unnamed reaction | H2O + (GalNAc)2(GlcA)1(LIdoA)1(S)2 <=> L-Iduronic acid + (GalNAc)2(GlcA)1(S)2
17. rxn39877 | N-acetyl-D-galactosamine-4-sulfate 4-sulfohydrolase | H2O + (GalNAc)2(GlcA)1(S)2 <=> Sulfate + (GalNAc)2(GlcA)1(S)1
18. rxn39878 | unnamed reaction | H2O + (GalNAc)2(GlcA)1(S)1 <=> Chondroitin 4-sulfate + GalNAc
19. rxn31533 | R_R07809_c | H2O + (Gal)2(GlcNAc)2(S)1 <=> N-Acetyl-D-chondrosamine + (Gal)2(GlcNAc)1(S)1
20. rxn39866 | N-acetyl-D-glucosamine-6-sulfate 6-sulfohydrolase | H2O + (Gal)2(GlcNAc)2(S)2 <=> Sulfate + (Gal)2(GlcNAc)2(S)1
21. rxn39879 | unnamed reaction | H2O + (GalNAc)2(GlcA)1(S)2 <=> Chondroitin 4-sulfate + N-Acetylgalactosamine 4-sulfate